Pathway figure: Histone lactylation in microglial activation in Parkinson’s disease
Paper: Enhanced glycolysis-derived lactate promotes microglial activation in Parkinson’s disease via histone lactylation. Qixiong Qin, et al. NPJ Parkinsons Dis. 2025;11(NA). PMC11698869, F1
Text mining of the figure suggests these Homo sapiens genes: HK2, KCNA5, KIF2A, KLK2, HOOK2, MPZ, MPHOSPH6, IRF6, LDHA, TLR1, TLR2, TLR3, TLR4, TLR5, TLR6, TLR7, TLR8, TLR9, TLR10, CREBBP, EIF4E, OPN1LW, PAG1, PCBP4, EP300

Caption: Enhanced glycolysis-derived lactate promotes H3K9 lactylation and activates the expression of SLC7A11. This cascade triggers microglial activation and neuroinflammation, ultimately resulting in DA neuron damage and contributing to the onset and progression of PD. Inhibiting glycolysis, P300/CBP, or SLC7A11 may offer protective effects in PD by disrupting the lactate/P300/H3K9 lactylation/SLC7A11 signaling pathway
